Reaction: 17beta-Estradiol-3,4-quinone + H(+) + glutathione = 4-Hydroxy-17beta-estradiol-2-S-glutathione
Mass and charge balanced.
Compounds:
- 17beta-Estradiol-3,4-quinone (MNXM150262; chebi:174035), C18H22O3, charge 0, SMILES C[C@]12CC[C@H]3C4=C(CC[C@@H]3[C@H]1CC[C@@H]2O)C(=O)C(=O)C=C4
- H(+) (MNXM1; mnx:PROTON), H, charge 1, SMILES [H+]
- glutathione (MNXM490899; chebi:57925), C10H16N3O6S, charge -1, SMILES [NH3+][C@@H](CCC(=O)N[C@@H](CS)C(=O)NCC(=O)[O-])C(=O)[O-]
- 4-Hydroxy-17beta-estradiol-2-S-glutathione (MNXM151160; chebi:193919), C28H39N3O9S, charge 0, SMILES C[C@]12CC[C@H]3C4=C(CC[C@@H]3[C@H]1CC[C@@H]2O)C(O)=C(O)C(SC[C@H](NC(=O)CC[C@H](N)C(=O)O)C(=O)NCC(=O)O)=C4

The same reaction in each source database:
- BiGG: 4-hydroxy-17beta-estradiol-2-S-glutathione = Reduced glutathione + 17beta-estradiol-3,4-quinone
- BiGG: 4-hydroxy-17beta-estradiol-2-S-glutathione = 17beta-estradiol-3,4-quinone + Reduced glutathione

Names: RE1816

Source identifiers: BiGG RE1816C, BiGG RE1816M, BiGG RE1816R, BiGG RE1816X
MetaNetX MNXR103549
